Reaction: (4Z,7Z,10Z,13Z,16Z,19Z)-Docosahexaenoyl-CoA + H2O <=> CoA + (4Z,7Z,10Z,13Z,16Z,19Z)-Docosahexaenoic acid
KEGG reaction R08180

## Equation
(4Z,7Z,10Z,13Z,16Z,19Z)-Docosahexaenoyl-CoA + H2O <=> CoA + (4Z,7Z,10Z,13Z,16Z,19Z)-Docosahexaenoic acid

## Compounds
  H2O (C00001, H2O)
  CoA (C00010, C21H36N7O16P3S)
  (4Z,7Z,10Z,13Z,16Z,19Z)-Docosahexaenoic acid (C06429, C22H32O2)
  (4Z,7Z,10Z,13Z,16Z,19Z)-Docosahexaenoyl-CoA (C16169, C43H66N7O17P3S)

## Substrate-product pairs
  CoA / (4Z,7Z,10Z,13Z,16Z,19Z)-Docosahexaenoyl-CoA (RC00004)
  (4Z,7Z,10Z,13Z,16Z,19Z)-Docosahexaenoic acid / (4Z,7Z,10Z,13Z,16Z,19Z)-Docosahexaenoyl-CoA (RC00014)

## Pathways
  Biosynthesis of unsaturated fatty acids (map01040)

## Enzymes
  palmitoyl-CoA hydrolase (EC 3.1.2.2)

## Orthologs
  acyl-coenzyme A thioesterase 1/2/4 (ACOT1_2_4, K01068): human ACOT2, ACOT7, ACOT4, ACOT1; budding yeast TES1; Arabidopsis AT1G01710, AT4G00520

## Cross-references
  RHEA: 67703
